Pathway: UMP biosynthesis via de novo pathway
Organism: Herpetosiphon aurantiacus (strain ATCC 23779 / DSM 785 / 114-95)

Class: Pyrimidine metabolism

Sub-pathway: UMP from orotate
Step 2 of 2: Orotidine 5'-phosphate decarboxylase, gene pyrF (Haur_1444), UniProt A9B3C5, EC 4.1.1.23
  orotidine 5'-phosphate + H(+) = UMP + CO2 [RHEA:11596]
  Evidence for the pathway: by sequence model
